SULT1E1 (Homo sapiens): relations recorded in Comparative Toxicogenomics Database
This database curates links between chemicals and genes. Its gene-to-gene pairs are inferred by rule, often only because both genes are linked to the same chemical, so the cited papers may not show a direct effect.

SULT1E1 catalyses a step that follows the step catalysed by AKR1C3 [PMID 11301044, 18161906, 19010312, 19646966, 20036328, 23959441]; CGB3 [PMID 11301044, 18161906, 19646966, 22429990, 23959441]; CGB5 [PMID 11301044, 18161906, 19646966, 22429990, 23959441]; CGB8 [PMID 11301044, 18161906, 19646966, 22429990, 23959441]; CYP17A1 [PMID 2268288, 8185618, 9536209, 9931027, 10406467, 11457664 and 6 more]; CYP19A1 [PMID 4370479, 9435150, 11301044, 16024248, 16030167, 16054388 and 7 more]; CYP2C19 [PMID 9714305, 11301044, 18161906, 19646966, 23959441]; FSHB [PMID 11301044, 17028438, 18161906, 18535249, 19646966, 23959441 and 1 more]; HSD17B1 [PMID 8185618, 11301044, 11535246, 12943747, 16054388, 18161906 and 3 more]; HSD17B12 [PMID 11301044, 16166196, 17280614, 17641292, 18161906, 19646966 and 1 more]; HSD17B2 [PMID 8185618, 11301044, 11940569, 16054388, 18161906, 19646966 and 1 more]; HSD17B4 [PMID 8185618, 11301044, 16054388, 18161906, 19646966, 23959441]; HSD17B7 [PMID 11301044, 16054388, 18161906, 19646966, 23959441]; IGF2 [PMID 11301044, 18161906, 19646966, 23959441, 24055520]; SLC22A1 [PMID 17293380, 24947867]; SLCO1A2 [PMID 17293380, 24947867]; SLCO1B1 [PMID 17293380, 24947867]; SLCO1B3 [PMID 17293380, 24947867]; SLCO2A1 [PMID 17293380, 24947867]; SLCO2B1 [PMID 17293380, 24947867]; SLCO5A1 [PMID 17293380, 24947867]; STS [PMID 1588921, 2668275, 6957717, 8185618, 11535246, 16054388]; TGFB1 [PMID 11301044, 18161906, 18635743, 19646966, 23959441]; TNF [PMID 11301044, 16030167, 18161906, 19646966, 23959441].
SULT1E1 catalyses a step that precedes the step catalysed by ABCC3 [PMID 35066093]; FLG [PMID 30245359]; FSHB [PMID 15781295, 18401014, 18635743, 21734263, 23254195, 25549949 and 2 more]; PAEP [PMID 17649829].
SULT1E1 changes the state of ACYP1 [PMID 27156127]; ADORA1 [PMID 19698761]; AGR2 [PMID 20531310]; AGT [PMID 19698761]; AHR [PMID 15026081, 16489025, 16675542, 20436506, 20631324, 22071320 and 2 more]; AICDA [PMID 19139166]; AKT1 [PMID 19435893]; APP [PMID 12182891]; AR [PMID 12676605, 14565775, 14751673, 15597887, 15994348, 25349334 and 5 more]; ARF6 [PMID 27156127]; ARNT [PMID 16675542, 22071320, 22235307, 24299737]; ATP4A [PMID 27156127]; BECN1 [PMID 21034808]; BID [PMID 12574206, 16413991, 19095654, 31278978]; BLOC1S1 [PMID 29389661, 32088792]; BRCA1 [PMID 16417649, 16489025, 20631324]; BRD8 [PMID 29389661, 32088792]; BTRC [PMID 26990689]; C2CD3 [PMID 27156127]; CACNA1E [PMID 23197648]; CACNB3 [PMID 23197648]; CAD [PMID 16675542]; CAPN1 [PMID 24440569]; CARM1 [PMID 20360387]; CASP3 [PMID 15615701, 19095654, 19347870, 21732360, 24954032, 34318539 and 1 more].
SULT1E1 changes the state of CASP9 [PMID 33484789]; CATSPERE [PMID 27156127]; CBX3 [PMID 27156127]; CCDC158 [PMID 27156127]; CCDC47 [PMID 27156127]; CCL2 [PMID 10614622]; CCN5 [PMID 29389661]; CCND1 [PMID 9705214, 19838210]; CCNE1 [PMID 23624423]; CCNG2 [PMID 22596188]; CD58 [PMID 27156127]; CDC14A [PMID 27156127]; CDK2 [PMID 9705214]; CDK4 [PMID 9705214]; CDKN1A [PMID 9705214, 20696891, 23684557]; CEBPB [PMID 17395694]; CHD9 [PMID 29389661]; CHRNA3 [PMID 11711029]; CHRNA4 [PMID 11517245]; CHRNB2 [PMID 11517245]; CHRNB4 [PMID 11711029]; CNOT1 [PMID 29389661]; COG3 [PMID 27156127]; COMT [PMID 30684530]; CREBBP [PMID 16417649, 17872375, 19620290, 19698761, 24771768, 25088689 and 4 more].
SULT1E1 changes the state of CTNNB1 [PMID 26990689, 27156127]; CTSD [PMID 2278856, 7498097, 7909315, 8384872, 8385571, 17157789 and 2 more]; CXCL12 [PMID 20549624]; CXCL8 [PMID 16517565, 19401270]; CYC1 [PMID 27156127]; CYP1A1 [PMID 15026081, 15837795, 15964790, 16675542, 22235307, 32986415]; CYP1B1 [PMID 19563207, 22071320, 24299737]; CYP2A6 [PMID 17646279]; CYP2C9 [PMID 21768169]; CYP3A4 [PMID 9047321]; DEK [PMID 23071688]; DHRS9 [PMID 20404318]; DHX30 [PMID 29389661]; DNAJA3 [PMID 27156127]; DNAJB11 [PMID 27156127]; DNMT1 [PMID 20631324, 32986415]; DNMT3B [PMID 30684530]; DYSF [PMID 27156127]; E2F1 [PMID 28880708]; EDN1 [PMID 21795739]; EFHD2 [PMID 27156127]; EFR3A [PMID 27156127]; EGFR [PMID 31468104]; EIF2S1 [PMID 27156127]; ENAH [PMID 27156127].
SULT1E1 changes the state of EP300 [PMID 16489025, 23665804, 24771768, 25088689, 25725483, 27182052 and 3 more]; ESR1 [PMID 8858116, 9048584, 9168004, 9391166, 9439733, 9460653 and 200 more]; ESR2 [PMID 8650195, 9492041, 10619402, 10964929, 11014220, 11258963 and 59 more]; ESRRG [PMID 22935422]; EZH2 [PMID 25088689]; FAS [PMID 19139166]; FHL2 [PMID 15666801]; FLNC [PMID 27156127]; FLT1 [PMID 19828145]; FOS [PMID 17157789]; FOXM1 [PMID 20208560]; FOXO1 [PMID 21768169]; G6PC1 [PMID 21768169]; GH1 [PMID 15772906]; GIPC1 [PMID 27156127]; GLUD1 [PMID 27156127]; GNA12 [PMID 27156127]; GNAQ [PMID 23665804, 27156127, 29389661, 32088792]; GNB3 [PMID 27156127]; GNRH1 [PMID 10566683]; GPC4 [PMID 27156127]; GPER1 [PMID 17088055, 21300668, 25616260, 28858478, 29790728]; GPS2 [PMID 19858209]; GREB1 [PMID 20068169, 20846786, 23019147, 23583297, 24299737, 25721606 and 1 more]; GSK3B [PMID 26990689].
SULT1E1 changes the state of GSN [PMID 29389661]; H1-3 [PMID 27156127]; H19 [PMID 17962382]; HDAC1 [PMID 16489025, 30684530]; HELZ2 [PMID 29389661, 32088792]; HNF4A [PMID 21768169]; HOXA10 [PMID 15236964, 15890768]; HOXB9 [PMID 27182052]; HOXC6 [PMID 25725483]; HR [PMID 29389661]; HSD11B1 [PMID 25526675]; HSD17B10 [PMID 27156127]; HSD17B2 [PMID 21972996]; HSDL2 [PMID 25526675]; HSF2 [PMID 17395694]; HSPA7 [PMID 27156127]; HSPB1 [PMID 11174852, 19698761]; HSPB8 [PMID 22071320, 31614463]; HSPH1 [PMID 31614463]; HTR1A [PMID 21990073]; IDH3A [PMID 27156127]; IGF1 [PMID 15809018, 17872375, 19920132]; IGF1R [PMID 16024245, 19815064, 23094148]; IGF2 [PMID 16037384]; IGFBP1 [PMID 20085912].
SULT1E1 changes the state of IGFBP2 [PMID 15809018]; IGFBP3 [PMID 15809018]; IL11 [PMID 20074812]; IL12A [PMID 20130130]; IL12B [PMID 20130130]; IL1B [PMID 16934544]; IL1RN [PMID 16934544]; IL6 [PMID 12538720, 15528032, 15983630, 17266178, 17532054, 19401270 and 3 more]; ILK [PMID 29389661, 32088792]; INF2 [PMID 27156127]; INHBA [PMID 17636213]; IRS1 [PMID 19435893]; ITGB3BP [PMID 29389661]; JMJD1C [PMID 29389661]; JPT2 [PMID 27156127]; JUN [PMID 17088408, 17395694]; JUND [PMID 23019147]; KARS1 [PMID 27156127]; KAT2B [PMID 24771768]; KAT5 [PMID 29389661, 32088792]; KHDRBS2 [PMID 27156127]; KLK3 [PMID 15950459]; KLRC1 [PMID 17962382]; KLRC3 [PMID 17395694]; KMT2B [PMID 29389661].
SULT1E1 changes the state of KMT2C [PMID 25088689, 25725483, 27182052]; KMT2D [PMID 25088689, 32088792]; KRT19 [PMID 20160136]; KRT28 [PMID 27156127]; KRT33B [PMID 27156127]; L1CAM-AS1 [PMID 27156127]; LCN2 [PMID 19698761]; LCOR [PMID 23665804, 29389661, 32088792]; LHB [PMID 909588, 3299987, 16614383, 17629525]; LHX4 [PMID 31614463]; LLGL2 [PMID 17962382]; LMNB2 [PMID 27156127]; LRRFIP1 [PMID 27156127]; MAGOH [PMID 27156127]; MAP4K3 [PMID 23019147]; MBD2 [PMID 20631324, 30684530]; MED1 [PMID 15650019, 29389661, 32088792]; MED25 [PMID 27273787]; MEN1 [PMID 29389661]; MGMT [PMID 29389661]; MIR34B [PMID 22113133]; MMP1 [PMID 17157789]; MMP2 [PMID 36142876]; MMP3 [PMID 16009159]; MMP7 [PMID 16009159].
SULT1E1 changes the state of MMP9 [PMID 20951759]; MT-ATP6 [PMID 21034808]; MTA1 [PMID 29389661]; MYC [PMID 17157789, 19698761, 23071688]; MYH10 [PMID 16901965]; N4BP3 [PMID 27156127]; NCOA1 [PMID 10964929, 15236964, 15650019, 16489025, 16819505, 17135255 and 11 more]; NCOA2 [PMID 10964929, 15084758, 17395694, 17872375, 19838210, 20404318 and 6 more]; NCOA3 [PMID 17157789, 17395694, 17872375, 17910454, 18997820, 19620290 and 9 more]; NCOA6 [PMID 23665804, 29389661, 32088792]; NCOR1 [PMID 17157789, 17872375, 19698761, 19858209, 20696891, 25725483 and 2 more]; NCOR2 [PMID 19698761]; NDUFS3 [PMID 27156127]; NELFB [PMID 23665804, 29389661, 32088792]; NEMF [PMID 27156127]; NFKB1 [PMID 10614622]; NFKBIB [PMID 29389661, 32088792]; NKD1 [PMID 17962382]; NMNAT1 [PMID 24771768]; NOTCH1 [PMID 19838210]; NR0B1 [PMID 29389661, 32088792]; NR0B2 [PMID 29389661, 32088792]; NR1I2 [PMID 15650019, 16054614, 21291553, 22223399]; NR1I3 [PMID 21768169]; NR3C1 [PMID 23183181].
SULT1E1 changes the state of NRBF2 [PMID 29389661]; NRIP1 [PMID 22071320, 23383871, 23665804, 29389661, 32088792]; NSD1 [PMID 29389661, 32088792]; NTPCR [PMID 27156127]; P2RX4 [PMID 27156127]; PABPN1 [PMID 27156127]; PAK6 [PMID 29389661, 32088792]; PAPSS1 [PMID 27156127]; PARP1 [PMID 21732360, 21990073]; PCK1 [PMID 21768169]; PDGFA [PMID 15866426]; PDGFB [PMID 15866426]; PDK3 [PMID 27156127]; PELP1 [PMID 23665804, 29389661, 32088792]; PGAM4 [PMID 27156127]; PGR [PMID 7414049, 8812239, 25752796]; PHB2 [PMID 18997820]; PIAS1 [PMID 15666801]; PLAT [PMID 3119194]; PLEKHG3 [PMID 27156127]; PNRC1 [PMID 29389661, 32088792]; PNRC2 [PMID 23665804]; POLR2A [PMID 25725483, 27182052]; POU5F1 [PMID 22132214, 27551335]; PPARA [PMID 29134746].
SULT1E1 changes the state of PPARGC1A [PMID 29389661, 32088792]; PPARGC1B [PMID 29389661]; PPRC1 [PMID 23665804, 29389661, 32088792]; PRAME [PMID 23665804, 29389661, 32088792]; PRKCE [PMID 31614463]; PRL [PMID 3141044, 9112368, 10652244, 12030773, 15811834, 15950373 and 11 more]; PROX1 [PMID 29389661, 32088792]; PSME3 [PMID 27156127]; PTGS2 [PMID 17872375]; PTHLH [PMID 9790998]; PTK2 [PMID 9860891, 11335189, 11583108, 11875334, 12387416, 12402979 and 50 more]; PUF60 [PMID 27156127]; RABEP1 [PMID 27156127]; RB1 [PMID 28880708]; RBBP7 [PMID 27156127]; RBL2 [PMID 29389661]; RCOR1 [PMID 24771768]; RELA [PMID 10614622, 24771768]; RFFL [PMID 27156127]; RORA [PMID 21359227]; SCAND1 [PMID 32088792]; SEMG1 [PMID 27156127]; SERPINB9 [PMID 14617632]; SF1 [PMID 27156127]; SHBG [PMID 15081833, 15556074, 25349334].
SULT1E1 changes the state of SHC1 [PMID 16024245, 23094148]; SIN3A [PMID 19620290]; SIRT1 [PMID 24771768]; SIRT2 [PMID 24771768]; SLC25A1 [PMID 27156127]; SLC30A9 [PMID 23665804, 29389661]; SMC4 [PMID 27156127]; SMPDL3B [PMID 27156127]; SMYD1 [PMID 27156127]; SNRPF [PMID 27156127]; SOCS3 [PMID 16055089]; SORBS1 [PMID 27156127]; SP1 [PMID 16675542, 17088408, 23733894]; SPAG1 [PMID 27156127]; SPATA13 [PMID 17962382]; SPTB [PMID 27156127]; SRA1 [PMID 34499926]; SRC [PMID 31468104]; SRPRB [PMID 27156127]; STUB1 [PMID 16037132]; TFF1 [PMID 8168101, 14617632, 16972788, 17157789, 17872378, 19698761 and 9 more]; TFF2 [PMID 20696891]; TGFB1 [PMID 16403803]; TGFB1I1 [PMID 29389661]; THEM6 [PMID 27156127].
SULT1E1 changes the state of THRAP3 [PMID 27156127]; TMEM121B [PMID 17962382, 20404318]; TMEM205 [PMID 27156127]; TNF [PMID 15866426, 32328699]; TOMM70 [PMID 27156127]; TP53 [PMID 22113133]; TRAF6 [PMID 29625166]; TRERF1 [PMID 29389661]; TRIM2 [PMID 27156127]; TRIM24 [PMID 32088792]; TRIP4 [PMID 32088792]; TRRAP [PMID 23665804, 32088792]; TSC22D3 [PMID 23183181]; TSFM [PMID 27156127]; TSKU [PMID 22071320]; TTF1 [PMID 19698761]; TUBB2A [PMID 27156127]; TXNRD1 [PMID 23665804, 29389661, 32088792]; UBE2I [PMID 15666801]; UBE3A [PMID 23665804, 29389661]; VDR [PMID 17088408]; VEGFA [PMID 17289903, 18252963, 19828145, 30851587]; VIM [PMID 27156127]; WIPI1 [PMID 29389661, 32088792]; WWC1 [PMID 31614463].
SULT1E1 changes the state of XBP1 [PMID 20068169, 25721606]; ZNHIT3 [PMID 29389661, 32088792].
SULT1E1 controls consumption of (S)-ropivacaine [PMID 10460806]; 1-Hydroxypyrene [PMID 14570759, 16914110]; 17alpha-ethynylestradiol [PMID 14570759, 15483196]; 17beta-estradiol [PMID 7779757, 11301044, 18161906, 19646966, 23959441]; 3-Hydroxybenzo[a]pyrene; 4-nitrophenol [PMID 8185618]; Resveratrol [PMID 16418064, 17293380]; benzo[a]pyrene-7,8-dione [PMID 22782890]; bisphenol A [PMID 11425650]; chrysin [PMID 17293380]; dehydroepiandrosterone [PMID 1588921, 2268288, 8185618, 11457664, 11535246]; estrone [PMID 7678732, 7779757, 8185618, 11535246]; quercetin [PMID 17293380]; triclosan [PMID 30776358].
SULT1E1 controls production of 17beta-estradiol.
SULT1E1 has its expression controlled by NR1I2 [PMID 21764778]; PPARA [PMID 19710929]; TGFB1 [PMID 30165855].
SULT1E1 has its state changed by ADIPOQ [PMID 19081562, 23959441]; AKR1C3 [PMID 19010312, 20036328, 23959441]; BMP15 [PMID 22366471, 23959441]; BMP2 [PMID 23313114, 23959441]; CGA [PMID 19501113, 20378682, 22451503, 23959441]; CGB3 [PMID 8263139, 18191855, 19368227, 20130263, 22429990, 22461451 and 2 more]; CGB5 [PMID 8263139, 18191855, 19368227, 20130263, 22429990, 22461451 and 2 more]; CGB8 [PMID 8263139, 18191855, 19368227, 20130263, 22429990, 22461451 and 2 more]; COMT [PMID 15288375, 23959441]; CYP19A1 [PMID 9435150, 16024248, 16030167, 16054388, 16569475, 21259292 and 4 more]; CYP1A1 [PMID 23959441, 31374317]; CYP2B6 [PMID 23249762, 23959441]; CYP2C19 [PMID 9714305, 23959441]; ESR1 [PMID 16061840, 23959441]; ESRRA [PMID 20351196, 23959441]; FGF8 [PMID 23959441]; FGF9 [PMID 22798350, 23959441]; FSHB [PMID 8263139, 17028438, 18535249, 19081562, 19501113, 22067323 and 12 more]; GDF9 [PMID 22366471, 23959441]; HSD17B1 [PMID 16054388, 18855374, 23959441]; HSD17B12 [PMID 16166196, 17280614, 17641292, 23959441]; HSD17B2 [PMID 16054388, 23959441]; HSD17B4 [PMID 16054388, 23959441]; HSD17B7 [PMID 16054388, 23959441]; IGF1 [PMID 17656051, 19081562, 21239528, 21315524, 22798350, 23152920 and 2 more].
SULT1E1 has its state changed by IGF2 [PMID 23959441, 24055520]; LHB [PMID 8263139, 19394185, 23433069, 23959441]; NAMPT [PMID 23315983, 23959441]; PRL [PMID 2943108, 12650681, 23959441]; SLCO1B1 [PMID 20176623, 23959441]; SLCO1B3 [PMID 20176623, 23959441]; SLCO2B1 [PMID 20176623, 23959441]; SULT2A1 [PMID 21764778]; TGFB1 [PMID 18635743, 23959441]; TNF [PMID 16030167, 23959441].
SULT1E1 is affected by 1-Hydroxypyrene [PMID 14570759]; 17alpha-ethynylestradiol [PMID 11358677, 16914110]; 17beta-estradiol [PMID 11358677, 16914110, 23959441, 30165855]; 2,2',4,4'-Tetrabromodiphenyl ether [PMID 18161906, 23959441]; 2,2',5,5'-tetrachlorobiphenyl [PMID 36804509]; 2,3,7,8-tetrachlorodibenzodioxine [PMID 11007951, 18796159, 19770486, 24713691, 26159488]; 2-hydroxy-17beta-estradiol [PMID 11358677]; 3,3',4,4',5-pentachlorobiphenyl [PMID 25433332]; 3,3',5,5'-tetrabromobisphenol A [PMID 23959441]; 3-methylcholanthrene [PMID 33811995]; 4-nonylphenol [PMID 22414680]; Aloe emodin [PMID 27633141]; Heliotrine [PMID 26100227]; N,N-diethyl-m-toluamide [PMID 27091632]; N-Nitrosopyrrolidine [PMID 32234424]; O-methyleugenol [PMID 32234424]; Resveratrol [PMID 17287390, 18634814, 24610083]; Senkirkine [PMID 26100227]; acetonitrile [PMID 14570759]; aflatoxin B1 [PMID 27153756, 33811995]; antimonite [PMID 32076005]; apigenin [PMID 22414680]; avobenzone [PMID 31016361]; benzo[a]pyrene [PMID 19770486, 23735875, 27901495, 32234424]; beta-naphthoflavone [PMID 22258563].
SULT1E1 is affected by bisphenol A [PMID 18634814, 22414680, 22576693, 25181051]; bosentan [PMID 29761207]; chenodeoxycholic acid [PMID 27174168]; colforsin daropate hydrochloride [PMID 22446829]; dienestrol [PMID 16914110]; diethylstilbestrol [PMID 16914110]; dioxygen [PMID 33811995]; doxorubicin [PMID 30031762]; endosulfan [PMID 26159488]; estriol [PMID 16914110]; estrone [PMID 11358677, 16914110]; ethanol [PMID 14570759]; fipronil [PMID 27091632]; flame retardant [PMID 18161906, 22446829]; folic acid [PMID 15986412, 21867686]; genistein [PMID 16914110, 18634814]; hexestrol [PMID 16914110]; ibuprofen [PMID 17073578]; lipopolysaccharide [PMID 31217279]; meclofenamic acid [PMID 17073578]; methotrexate [PMID 15986412]; mifepristone [PMID 22414680]; nickel atom [PMID 24768652, 25583101]; paracetamol [PMID 33811995]; perfluorooctane-1-sulfonic acid [PMID 27153767].
SULT1E1 is affected by perfluorooctanoic acid [PMID 31896193]; phenobarbital [PMID 19084549, 22258563]; pirinixic acid [PMID 19710929]; polychlorobiphenyl [PMID 15929889, 21913674]; progesterone [PMID 22414680, 31896193]; pyrrolizidine alkaloid [PMID 26100227]; rifampicin [PMID 21764778]; senecionine [PMID 26100227]; silicon dioxide [PMID 23806026, 25895662]; sodium arsenite [PMID 28595984, 34032870]; sodium dodecyl sulfate [PMID 31734321]; sulindac [PMID 17073578]; sunitinib [PMID 31533062]; tebuconazole [PMID 30458266]; triadimefon [PMID 26705709]; tris(2-butoxyethyl) phosphate [PMID 22446829]; tris(2-chloroethyl) phosphate [PMID 22446829]; urethane [PMID 28818685]; zearalenone [PMID 16914110].
SULT1E1 is in a complex with HNF4A.